Candidate Homo sapiens genes, from OCR of the figure and alias matching: AKT1, AKT2, AKT3, PIK3CA, PIK3CB, PIK3CD, PIK3CG, PIK3R3, PIK3R4, PIK3R5, PIK3R6, PIK3R1, PIK3R2, MAPK3, MAPK1, MMP13, IGF1, MMP1, MMP2, MMP3, MMP7, MMP8, MMP9, MMP10, MMP11, MMP12, MMP14, MMP15, MMP16, MMP17, MMP19, MMP20, MMP21, MMP23B, MMP24, MMP25, MMP26, MMP27, MMP28, ERVK-8, ERVK-10, ERVK-9, ERVK-21, ERVK-18, ERVK-25, ERVK-24, ERVK-19, TNFSF11, IL1A, IL1B

Caption: The role of osteoclasts in subchondral bone in osteoarthritis (OA). Mature osteoclasts attach to the bone surface and dissolve bone during bone remodelling. After osteolysis, various factors including transforming growth factor beta-1 (TGF-β1), insulin-like growth factor (IGF)-1, and calcium phosphate complex are released from the bone matrix. Osteoclasts degrade articular cartilage in a matrix metalloproteinase (MMP)-dependent and cysteine protease-dependent manner. IGF-1 promotes the expression of colagen type II alpha 1 (Col II α1) and inhibits the expression and enzyme activity of MMP-13 by activating phosphatidylinositol 3 kinase (PI3K)/Akt and ERK1/2 pathways in rat endplate chondrocytes. In addition, IGF-1 signal protects chondrocytes from apoptosis by reducing caspase-3 activity. Interleukin 1 beta (IL-1β), released by chondrocytes, upregulates the expression of receptor activator of nuclear factor kappa-Β ligand (RANKL) in osteoblasts and indirectly induces osteoclast formation.
Paper: The role of cells and signal pathways in subchondral bone in osteoarthritis. Pan Luo, et al. Bone Joint Res. 2023 Sep;12(9):2358. PMC10484649, F2
Pathway figure: Osteoclasts in subchondral bone in osteoarthritis (OA)
